The biosynthesis, regulation, and deposition of apple cuticular wax based on progress made in apple and other plants
Advances in Biosynthesis, Regulation, and Function of Apple Cuticular Wax. Ya-Li Zhang, et al. Front Plant Sci. 2020;11:1165. PMC7419609, Figure 1

A model of the biosynthesis, regulation, and deposition of apple cuticular wax based on progress made in apple and other plants. (A) Apple cuticular wax biosynthetic pathway. Blue and green represent the same and different synthetic pathways as in Arabidopsis. TP, transport protein. (B) Environmental and genetic co-regulatory networks of cuticular wax biosynthesis at different regulatory levels. Blue represents the structural genes related to cuticular wax synthesis; green represents the transcriptional factors related to cuticular wax synthesis; red represents E3 ubiquitin ligase; orange represents the histone acetylation genes (HDA15 and GCN5). (C) Simple deposition diagram of the apple fruit cuticle. Different colors represent different apple cuticular wax components and positions. The graphics are not drawn according to the true ratio.

Automatic matches of the figure's words to Homo sapiens gene names (unchecked): TNFSF14, ADCY4, ADCY2, ADCY3, ADCY5, ADCY6, ADCY8, ADCY9, ADCY10, ADCY1, ADCY7, HIVEP3, TBCE, ZMYM2
